Reaction catalysed:
- malonyl-[ACP] + H(+) = acetyl-[ACP] + CO2
Rhea reactions: malonyl-[ACP] + H(+) = acetyl-[ACP] + CO2 (RHEA:24460)

This is EC 4.1.1.124, malonyl-[acp] decarboxylase.
Other names: decarboxylative ketosynthase
Class: Lyases (EC 4.-.-.-) > Carbon-carbon lyases (EC 4.1.-.-) > Carboxy-lyases (EC 4.1.1.-)
Comments:
- This family of enzymes participates in a process that introduces a methyl branch into nascent polyketide products.
- The process begins with EC 4.1.1.124 which converts the common extender unit malonyl-[ACP] to acetyl-[ACP]. The enzyme is a mutated form of a ketosynthase enzyme, in which a Cys residue in the active site is modified to a Ser residue, leaving the decarboxylase function intact, but nulifying the ability of the enzyme to form a carbon-carbon bond.
- Next, EC 2.3.3.22 utilizes the acetyl group to introduce the branch at the beta position of 3-oxoacyl intermediates attached to a polyketide synthase, forming a 3-hydroxy-3-carboxymethyl intermediate.
- This is followed by dehydration catalyzed by EC 4.2.1.181 (often referred to as an ECH1 domain), leaving a 3-carboxymethyl group and forming a double bond between the alpha and beta carbons.
- The process concludes with decarboxylation catalyzed by EC 4.1.1.125 (often referred to as an ECH2 domain), leaving a methyl branch at the beta carbon.
- The enzymes are usually encoded by a cluster of genes referred to as an "HMGS cassette", based on the similarity of the key enzyme to EC 2.3.3.10. cf. EC 4.1.1.87.
